# Il1rap
Organism: Mus musculus
Protein name: Interleukin-1 receptor accessory protein

Receptors in cell-cell communication lists:
Ptprd (Receptor-type tyrosine-protein phosphatase delta): listed by ConnectomeDB2025, OmniPath ligrecextra; PMID 22357843, 25908590, 32822567
Ptprf (Receptor-type tyrosine-protein phosphatase F): listed by OmniPath ligrecextra; PMID 32822567, 35922511